methyl-beta-cyclodextrin
Mus musculus, Comparative Toxicogenomics Database, MeSH C108732

Methyl-beta-cyclodextrin results in decreased expression of protein:
- Hmox1, Hspb1 (PMID 24140437)

Interactions in context:
- methyl-beta-cyclodextrin inhibits the reaction [Cholesterol affects the localization of APOE protein] (PMID 21169230)
- methyl-beta-cyclodextrin inhibits the reaction [BDNF protein results in decreased activity of HU 211] (PMID 20554863)
- methyl-beta-cyclodextrin inhibits the reaction [7-ketocholesterol results in increased activity of CASP1 protein] (PMID 28633109)
- methyl-beta-cyclodextrin inhibits the reaction [Cholesterol analog results in increased activity of CASP1 protein] (PMID 28633109)
- methyl-beta-cyclodextrin inhibits the reaction [1-nitropyrene results in increased activity of CASP3 protein] (PMID 21872649)
- methyl-beta-cyclodextrin inhibits the reaction [Cholesterol results in increased activity of CASP3 protein] (PMID 21872649)
- methyl-beta-cyclodextrin inhibits the reaction [[lipopolysaccharide, Escherichia coli O111 B4 co-treated with IFNG protein] affects the localization of CAV1 protein] (PMID 20060843)
- methyl-beta-cyclodextrin inhibits the reaction [Cocaine results in increased expression of CCL2 protein] (PMID 20354174)
- methyl-beta-cyclodextrin inhibits the reaction [Lipopolysaccharides promotes the reaction [LPAR1 protein binds to CD14 protein]] (PMID 21821728)
- methyl-beta-cyclodextrin inhibits the reaction [EDN1 protein affects the localization of CD38 protein] (PMID 23940720)
- methyl-beta-cyclodextrin inhibits the reaction [Homocysteine affects the localization of CYBB protein] (PMID 20036696)
- methyl-beta-cyclodextrin inhibits the reaction [Homocysteine results in increased expression of DES mRNA] (PMID 20036696)
- methyl-beta-cyclodextrin inhibits the reaction [Homocysteine results in increased expression of DES protein] (PMID 20036696)
- methyl-beta-cyclodextrin inhibits the reaction [EGF protein promotes the reaction [Tetrachlorodibenzodioxin inhibits the reaction [[Dexamethasone co-treated with 1-Methyl-3-isobutylxanthine] results in increased expression of PPARG protein]]] (PMID 16971554)
- methyl-beta-cyclodextrin inhibits the reaction [10-nitro-oleic acid results in increased expression of HMOX1 protein] (PMID 24140437)
- methyl-beta-cyclodextrin inhibits the reaction [4-hydroxy-2-nonenal results in increased expression of HMOX1 protein] (PMID 24423726)
- methyl-beta-cyclodextrin inhibits the reaction [10-nitro-oleic acid results in increased expression of HSPB1 protein] (PMID 24140437)
- methyl-beta-cyclodextrin inhibits the reaction [2-chloroethyl ethyl sulfide results in increased expression of HSPB1 protein] (PMID 21457723)
- methyl-beta-cyclodextrin inhibits the reaction [Homocysteine affects the localization of NCF1 protein] (PMID 20036696)
- methyl-beta-cyclodextrin inhibits the reaction [Homocysteine results in decreased expression of NPHS1 mRNA] (PMID 20036696)
- methyl-beta-cyclodextrin inhibits the reaction [Homocysteine results in decreased expression of NPHS1 protein] (PMID 20036696)
- methyl-beta-cyclodextrin inhibits the reaction [Homocysteine results in decreased expression of NPHS2 mRNA] (PMID 20036696)
- methyl-beta-cyclodextrin inhibits the reaction [Homocysteine results in decreased expression of NPHS2 protein] (PMID 20036696)
- methyl-beta-cyclodextrin inhibits the reaction [Cocaine results in increased localization of SIGMAR1 protein] (PMID 20354174)
- [methyl-beta-cyclodextrin results in decreased abundance of Cholesterol] promotes the reaction [SV2A protein binds to Botulinum Toxins, Type A] (PMID 28645175)

Effects on cell and tissue processes:
- methyl-beta-cyclodextrin inhibits the reaction [CYBB protein results in increased superoxide anion generation], in Macrophages (PMID 24835767)
- methyl-beta-cyclodextrin inhibits the reaction [N-arachidonylglycine inhibits the reaction [Norepinephrine results in increased vasoconstriction]], in Aorta, Thoracic (PMID 29355732)
